EC 3.4.14.5: dipeptidyl-peptidase IV (BRENDA) (part 7 of 33)
Reaction: release of an N-terminal dipeptide, Xaa-Yaa-/-Zaa-, from a polypeptide, preferentially when Yaa is Pro, provided Zaa is neither Pro nor hydroxyproline
Inhibitors (-) in Homo sapiens: (3R,4S)-1-[6-[3-(trifluoromethoxy)phenyl]pyrimidin-4-yl]-4-(2,4,5-trifluorophenyl)pyrrolidin-3-amine [Wright 2007]; (3R,4S)-1-[6-[3-(trifluoromethyl)phenyl]pyrimidin-4-yl]-4-(2,4,5-trifluorophenyl)pyrrolidin-3-amine [Wright 2007]; (3R,4S)-4-phenyl-1-(6-phenylpyrimidin-4-yl)pyrrolidin-3-amine [Wright 2007]; 1-(2-[6-[(3R,4S)-3-amino-4-(2,4,5-trifluorophenyl)pyrrolidin-1-yl]pyrimidin-4-yl]phenyl)ethanone [Wright 2007]; 1-(3-[6-[(3R,4S)-3-amino-4-(2,4,5-trifluorophenyl)pyrrolidin-1-yl]pyrimidin-4-yl]phenyl)ethanone [Wright 2007]; 1-(4-[6-[(3R,4S)-3-amino-4-(2,4,5-trifluorophenyl)pyrrolidin-1-yl]pyrimidin-4-yl]phenyl)ethanone [Wright 2007]; 2-[6-[(3R,4S)-3-amino-4-(2,4,5-trifluorophenyl)pyrrolidin-1-yl]pyrimidin-4-yl]benzonitrile [Wright 2007]; 3-[6-[(3R,4S)-3-amino-4-(2,4,5-trifluorophenyl)pyrrolidin-1-yl]pyrimidin-4-yl]benzonitrile [Wright 2007]; 3-[6-[(3R,4S)-3-amino-4-(2,4,5-trifluorophenyl)pyrrolidin-1-yl]pyrimidin-4-yl]phenol [Wright 2007]; 3-[6-[(3R,4S)-3-amino-4-phenylpyrrolidin-1-yl]pyrimidin-4-yl]benzonitrile [Wright 2007]; 4-[6-[(3R,4S)-3-amino-4-(2,4,5-trifluorophenyl)pyrrolidin-1-yl]pyrimidin-4-yl]benzonitrile [Wright 2007]; 7-[(3R,4R)-3-amino-4-(2-methoxyphenyl)pyrrolidin-1-yl]-1-cyclopropyl-6-fluoro-4-oxo-1,4-dihydro-1,8-naphthyridine-3-carboxylic acid [Wright 2007]; 7-[(3R,4S)-3-amino-4-(2-methoxyphenyl)pyrrolidin-1-yl]-1-cyclopropyl-6-fluoro-4-oxo-1,4-dihydro-1,8-naphthyridine-3-carboxylic acid [Wright 2007]; 7-[(3R,4S)-3-amino-4-(3,4-dichlorophenyl)pyrrolidin-1-yl]-1-cyclopropyl-6-fluoro-4-oxo-1,4-dihydro-1,8-naphthyridine-3-carboxylic acid [Wright 2007]; 7-[(3R,4S)-3-amino-4-(4-fluorophenyl)pyrrolidin-1-yl]-1-cyclopropyl-6-fluoro-4-oxo-1,4-dihydro-1,8-naphthyridine-3-carboxylic acid [Wright 2007]; 7-[(3R,4S)-3-amino-4-phenylpyrrolidin-1-yl]-1-cyclopropyl-6-fluoro-4-oxo-1,4-dihydro-1,8-naphthyridine-3-carboxylic acid [Wright 2007]; (2R)-4-(2-cyclopropyl-5,6-dihydro[1,2,4]triazolo[1,5-a]pyrazin-7(8H)-yl)-4-oxo-1-(2,4,5-trifluorophenyl)butan-2-amine [Kowalchick 2007]; (2R)-4-(5,6-dihydro[1,2,4]triazolo[1,5-a]pyrazin-7(8H)-yl)-4-oxo-1-(2,4,5-trifluorophenyl)butan-2-amine [Kowalchick 2007]; (2R)-4-oxo-4-(2-phenyl-5,6-dihydro[1,2,4]triazolo[1,5-a]pyrazin-7(8H)-yl)-1-(2,4,5-trifluorophenyl)butan-2-amine [Kowalchick 2007]; (2R)-4-oxo-4-[(8R)-2-(trifluoromethyl)-8-[4-(trifluoromethyl)benzyl]-5,6-dihydro[1,2,4]triazolo[1,5-a]pyrazin-7(8H)-yl]-1-(2,4,5-trifluorophenyl)butan-2-amine [Kowalchick 2007]; (2R)-4-oxo-4-[(8R)-8-(1H-1,2,4-triazol-1-ylmethyl)-2-(trifluoromethyl)-5,6-dihydro[1,2,4]triazolo[1,5-a]pyrazin-7(8H)-yl]-1-(2,4,5-trifluorophenyl)butan-2-amine [Kowalchick 2007]
Inhibitors (-) in Homo sapiens: (2R)-4-oxo-4-[2-(trifluoromethyl)-5,6-dihydro[1,2,4]triazolo[1,5-a]pyrazin-7(8H)-yl]-1-(2,4,5-trifluorophenyl)butan-2-amine [Kowalchick 2007]; (2R)-4-oxo-4-[8-(1H-pyrazol-1-ylmethyl)-2-(trifluoromethyl)-5,6-dihydro[1,2,4]triazolo[1,5-a]pyrazin-7(8H)-yl]-1-(2,4,5-trifluorophenyl)butan-2-amine [Kowalchick 2007]; (2R)-4-[(8R)-8-(4-fluorobenzyl)-2-(trifluoromethyl)-5,6-dihydro[1,2,4]triazolo[1,5-a]pyrazin-7(8H)-yl]-4-oxo-1-(2,4,5-trifluorophenyl)butan-2-amine [Kowalchick 2007]; (2R)-4-[(8R)-8-(cyclopropylmethyl)-2-(trifluoromethyl)-5,6-dihydro[1,2,4]triazolo[1,5-a]pyrazin-7(8H)-yl]-4-oxo-1-(2,4,5-trifluorophenyl)butan-2-amine [Kowalchick 2007]; (2R)-4-[(8R)-8-methyl-2-(trifluoromethyl)-5,6-dihydro[1,2,4]triazolo[1,5-a]pyrazin-7(8H)-yl]-4-oxo-1-(2,4,5-trifluorophenyl)butan-2-amine [Kowalchick 2007]; (2R)-4-[(8R)-8-[(1-fluorocyclopropyl)methyl]-2-(trifluoromethyl)-5,6-dihydro[1,2,4]triazolo[1,5-a]pyrazin-7(8H)-yl]-4-oxo-1-(2,4,5-trifluorophenyl)butan-2-amine [Kowalchick 2007]; (2R)-4-[(8S)-8-methyl-2-(trifluoromethyl)-5,6-dihydro[1,2,4]triazolo[1,5-a]pyrazin-7(8H)-yl]-4-oxo-1-(2,4,5-trifluorophenyl)butan-2-amine [Kowalchick 2007]; (2R)-4-[8-(1H-imidazol-1-ylmethyl)-2-(trifluoromethyl)-5,6-dihydro[1,2,4]triazolo[1,5-a]pyrazin-7(8H)-yl]-4-oxo-1-(2,4,5-trifluorophenyl)butan-2-amine [Kowalchick 2007]; 1-[[(8R)-7-[(3R)-3-amino-4-(2,4,5-trifluorophenyl)butanoyl]-2-(trifluoromethyl)-5,6,7,8-tetrahydro[1,2,4]triazolo[1,5-a]pyrazin-8-yl]methyl]cyclopropanol [Kowalchick 2007]; beta-amino amides containing triazolopiperazine heterocycles are potent, selective, orally active dipeptidyl peptidase IV inhibitors. These compounds display excellent oral bioavailability and good overall pharmacokinetic profiles in preclinical species [Kowalchick 2007]; (1S,3S,5S)-2-[(2S)-2-amino-2-(3-hydroxy-1-adamantyl)acetyl]-2-azabicyclo[3.1.0]hexane-3-carbonitrile [Simpkins 2007]; (2S)-1-[(1S,5R)-2-azabicyclo[3.1.0]hex-2-yl]-1-oxo-3-phenylpropan-2-amine [Simpkins 2007]; (2S)-1-[(1S,5R)-2-azabicyclo[3.1.0]hex-2-yl]-1-oxohexan-2-amine [Simpkins 2007]; (2S)-1-[(1S,5R)-2-azabicyclo[3.1.0]hex-2-yl]-3,3-dimethyl-1-oxobutan-2-amine [Simpkins 2007]; (2S)-1-[(1S,5R)-2-azabicyclo[3.1.0]hex-2-yl]-3-(4-chlorophenyl)-1-oxopropan-2-amine [Simpkins 2007]; (2S)-1-[(1S,5R)-2-azabicyclo[3.1.0]hex-2-yl]-3-methyl-1-oxobutan-2-amine [Simpkins 2007]; (2S)-1-[(1S,5R)-2-azabicyclo[3.1.0]hex-2-yl]-4-methyl-3-(1-methylethyl)-1-oxopentan-2-amine [Simpkins 2007]; (2S,3R)-1-[(1S,5R)-2-azabicyclo[3.1.0]hex-2-yl]-3-methyl-1-oxopentan-2-amine [Simpkins 2007]
Inhibitors (-) in Homo sapiens: (2S,3S)-2-amino-1-((1S,5S)-2-azabicyclo[3.1.0]hexan-2-yl)-3-methylpentan-1-one [Simpkins 2007]; 1-[(1S,5R)-2-azabicyclo[3.1.0]hex-2-yl]-4,4-dimethyl-1-oxopentan-2-amine [Simpkins 2007]; 3-(1-amino-2-oxo-2-pyrrolidin-1-ylethyl)tricyclo[3.3.1.13,7]decan-1-ol [Simpkins 2007]; 3-[1-amino-2-(2H-isoindol-2-yl)-2-oxoethyl]tricyclo[3.3.1.13,7]decan-1-ol [Simpkins 2007]; 3-[1-amino-2-(4,5-dihydro-1H-pyrazol-1-yl)-2-oxoethyl]tricyclo[3.3.1.13,7]decan-1-ol [Simpkins 2007]; 3-[1-amino-2-oxo-2-(1,3-thiazolidin-3-yl)ethyl]tricyclo[3.3.1.13,7]decan-1-ol [Simpkins 2007]; 3-[1-amino-2-[(1R,5S)-2-azabicyclo[3.1.0]hex-2-yl]-2-oxoethyl]tricyclo[3.3.1.13,7]decan-1-ol [Simpkins 2007]; 3-[1-amino-2-[(1S,5R)-2-azabicyclo[3.1.0]hex-2-yl]-2-oxoethyl]-5,7-dimethyltricyclo[3.3.1.13,7]decan-1-ol [Simpkins 2007]; 3-[1-amino-2-[(1S,5R)-2-azabicyclo[3.1.0]hex-2-yl]-2-oxoethyl]tricyclo[3.3.1.13,7]decan-1-ol [Simpkins 2007]; 4-[(2S)-2-amino-3-[(1S,5R)-2-azabicyclo[3.1.0]hex-2-yl]-3-oxopropyl]phenol [Simpkins 2007]; 5-([2-[(1S,5R)-2-azabicyclo[3.1.0]hex-2-yl]-2-oxoethyl]amino)tricyclo[3.3.1.13,7]decane-1,3-diol [Simpkins 2007]; 5-[1-amino-2-(3-azabicyclo[3.1.0]hex-3-yl)-2-oxoethyl]tricyclo[3.3.1.13,7]decane-1,3-diol [Simpkins 2007]; 5-[1-amino-2-[(1S,5R)-2-azabicyclo[3.1.0]hex-2-yl]-2-oxoethyl]tricyclo[3.3.1.13,7]decane-1,3-diol [Simpkins 2007]; saxagliptin [Simpkins 2007, McIntyre 2007, Mest 2006, Sebokova 2007, Peters 2007, McIntosh 2008, Barnett 2006, Hinnen 2006, Matsuyama-Yokono 2008, Pei 2008, Thomas 2008, Ahren 2008b, Nordhoff 2009b, Boehringer 2010]; (1R)-2-([(3R,4R)-4-amino-1-[1-(4-ethynylphenyl)ethyl]pyrrolidin-3-yl]carbonyl)cyclopentanecarbonitrile [Corbett 2007]; (1R)-2-([(3R,4R)-4-amino-1-[2-methyl-4-(1H-1,2,4-triazol-1-yl)benzyl]pyrrolidin-3-yl]carbonyl)cyclopentanecarbonitrile [Corbett 2007]; (1R)-2-([(3R,4R)-4-amino-1-[3-methyl-4-(1H-1,2,4-triazol-1-yl)benzyl]pyrrolidin-3-yl]carbonyl)cyclopentanecarbonitrile [Corbett 2007]; (1R)-2-[[(3R,4R)-4-amino-1-(3,4-dihydro-2H-chromen-4-yl)pyrrolidin-3-yl]carbonyl]cyclopentanecarbonitrile [Corbett 2007]; (1R)-2-[[(3R,4R)-4-amino-1-[1-[4-(1H-1,2,4-triazol-1-yl)phenyl]ethyl]pyrrolidin-3-yl]carbonyl]cyclopentanecarbonitrile [Corbett 2007]; (1R,3S)-2-([(3R,4R)-4-amino-1-[4-(5-methyl-1,3,4-oxadiazol-2-yl)benzyl]pyrrolidin-3-yl]carbonyl)-3-fluorocyclopentanecarbonitrile [Corbett 2007]; (2S)-1-([(3R,4R)-4-amino-1-[4-(1,2,3-thiadiazol-4-yl)benzyl]pyrrolidin-3-yl]carbonyl)pyrrolidine-2-carbonitrile [Corbett 2007]; (2S)-1-([(3R,4R)-4-amino-1-[4-(1-methyl-1H-pyrazol-4-yl)benzyl]pyrrolidin-3-yl]carbonyl)pyrrolidine-2-carbonitrile [Corbett 2007]
Inhibitors (-) in Homo sapiens: (2S)-1-([(3R,4R)-4-amino-1-[4-(1H-1,2,4-triazol-1-yl)benzyl]pyrrolidin-3-yl]carbonyl)pyrrolidine-2-carbonitrile [Corbett 2007]; (2S)-1-([(3R,4R)-4-amino-1-[4-(1H-pyrazol-5-yl)benzyl]pyrrolidin-3-yl]carbonyl)pyrrolidine-2-carbonitrile [Corbett 2007]; (2S)-1-([(3R,4R)-4-amino-1-[4-(2H-1,2,3-triazol-2-yl)benzyl]pyrrolidin-3-yl]carbonyl)pyrrolidine-2-carbonitrile [Corbett 2007]; (2S)-1-([(3R,4R)-4-amino-1-[4-(3-methyl-1H-1,2,4-triazol-1-yl)benzyl]pyrrolidin-3-yl]carbonyl)pyrrolidine-2-carbonitrile [Corbett 2007]; (2S)-1-([(3R,4R)-4-amino-1-[4-(5-methyl-1,3,4-oxadiazol-2-yl)benzyl]pyrrolidin-3-yl]carbonyl)pyrrolidine-2-carbonitrile [Corbett 2007]; (2S)-1-[[(3R,4R)-4-amino-1-(3-cyano-4-fluorobenzyl)pyrrolidin-3-yl]carbonyl]pyrrolidine-2-carbonitrile [Corbett 2007]; (2S)-1-[[(3R,4R)-4-amino-1-(4-cyanobenzyl)pyrrolidin-3-yl]carbonyl]pyrrolidine-2-carbonitrile [Corbett 2007]; (2S)-1-[[(3R,4R)-4-amino-1-(quinolin-3-ylmethyl)pyrrolidin-3-yl]carbonyl]pyrrolidine-2-carbonitrile [Corbett 2007]; (3R,4R)-1-(1,3-benzothiazol-2-ylcarbonyl)-4-(pyrrolidin-1-ylcarbonyl)pyrrolidin-3-amine [Corbett 2007]; (3R,4R)-1-(1,3-benzothiazol-6-ylcarbonyl)-4-(pyrrolidin-1-ylcarbonyl)pyrrolidin-3-amine [Corbett 2007]; (3R,4R)-1-(2-naphthoyl)-4-(pyrrolidin-1-ylcarbonyl)pyrrolidin-3-amine [Corbett 2007]; (3R,4R)-1-(3,4-difluorobenzyl)-4-(pyrrolidin-1-ylcarbonyl)pyrrolidin-3-amine [Corbett 2007]; (3R,4R)-1-(isoquinolin-3-ylcarbonyl)-4-(pyrrolidin-1-ylcarbonyl)pyrrolidin-3-amine [Corbett 2007]; (3R,4R)-1-[(5-chloro-1-benzofuran-2-yl)carbonyl]-4-(pyrrolidin-1-ylcarbonyl)pyrrolidin-3-amine [Corbett 2007]; (3R,4R)-1-[1-methyl-1-(4-nitrophenyl)ethyl]-4-(pyrrolidin-1-ylcarbonyl)pyrrolidin-3-amine [Corbett 2007]; (3R,4R)-4-(pyrrolidin-1-ylcarbonyl)-1-(quinolin-3-ylcarbonyl)pyrrolidin-3-amine [Corbett 2007]; (3R,4R)-4-(pyrrolidin-1-ylcarbonyl)-1-(quinolin-3-ylmethyl)pyrrolidin-3-amine [Corbett 2007]; (3R,4R)-4-(pyrrolidin-1-ylcarbonyl)-1-(quinolin-6-ylcarbonyl)pyrrolidin-3-amine [Corbett 2007]; (3R,4R)-4-(pyrrolidin-1-ylcarbonyl)-1-[4-(1,2,3-thiadiazol-4-yl)benzyl]pyrrolidin-3-amine [Corbett 2007]; (3R,4R)-4-(pyrrolidin-1-ylcarbonyl)-1-[4-(1H-1,2,4-triazol-1-yl)benzoyl]pyrrolidin-3-amine [Corbett 2007]; (3R,4R)-4-(pyrrolidin-1-ylcarbonyl)-1-[4-(1H-1,2,4-triazol-1-yl)benzyl]pyrrolidin-3-amine [Corbett 2007]; (3R,4R)-4-(pyrrolidin-1-ylcarbonyl)-1-[4-(1H-tetrazol-1-yl)benzoyl]pyrrolidin-3-amine [Corbett 2007]; (3R,4R)-4-(pyrrolidin-1-ylcarbonyl)-1-[4-(1H-tetrazol-1-yl)benzyl]pyrrolidin-3-amine [Corbett 2007]
Inhibitors (-) in Homo sapiens: 1-[(3R,4R)-3-amino-4-[[(2R)-2-cyanocyclopentyl]carbonyl]pyrrolidin-1-yl]indane-5-carbonitrile [Corbett 2007]; 4-[[(3R,4R)-3-amino-4-(pyrrolidin-1-ylcarbonyl)pyrrolidin-1-yl]methyl]benzonitrile [Corbett 2007]; 4-[[(3R,4R)-3-amino-4-[[(2R)-2-cyanocyclopentyl]carbonyl]pyrrolidin-1-yl]methyl]-2,6-diethylbenzonitrile [Corbett 2007]; 4-[[(3R,4R)-3-amino-4-[[(2R)-2-cyanocyclopentyl]carbonyl]pyrrolidin-1-yl]methyl]-2,6-dimethylbenzonitrile [Corbett 2007]; 4-[[(3R,4R)-3-amino-4-[[(2R)-2-cyanocyclopentyl]carbonyl]pyrrolidin-1-yl]methyl]-2-methylbenzonitrile [Corbett 2007]; 5-[[(3R,4R)-3-amino-4-(pyrrolidin-1-ylcarbonyl)pyrrolidin-1-yl]methyl]-2-fluorobenzonitrile [Corbett 2007]; 1-(1-methyl-6-phenyl-1H-benzimidazol-7-yl)methanamine [Wallace 2008]; 1-[1-benzyl-6-(2-chlorophenyl)-1H-benzimidazol-7-yl]methanamine [Wallace 2008]; 1-[1-methyl-6-(2-methylphenyl)-1H-benzimidazol-7-yl]methanamine [Wallace 2008]; 1-[5-bromo-6-(2-chlorophenyl)-1-methyl-1H-benzimidazol-7-yl]methanamine [Wallace 2008]; 1-[6-(2,4-dichlorophenyl)-1-ethyl-1H-benzimidazol-7-yl]methanamine [Wallace 2008]; 1-[6-(2,4-dichlorophenyl)-1-methyl-1H-benzimidazol-7-yl]methanamine [Wallace 2008]; 1-[6-(2,4-dichlorophenyl)-1H-benzimidazol-7-yl]methanamine [Wallace 2008]; 1-[6-(2,4-difluorophenyl)-1-methyl-1H-benzimidazol-7-yl]methanamine [Wallace 2008]; 1-[6-(2-chloro-5-fluorophenyl)-1-methyl-1H-benzimidazol-7-yl]methanamine [Wallace 2008]; 1-[6-(2-chlorophenyl)-1,2-dimethyl-1H-benzimidazol-7-yl]methanamine [Wallace 2008]; 1-[6-(2-chlorophenyl)-1-methyl-1H-1,2,3-benzotriazol-7-yl]methanamine [Wallace 2008]; 1-[6-(2-chlorophenyl)-1-methyl-1H-benzimidazol-7-yl]methanamine [Wallace 2008]; 1-[6-(2-chlorophenyl)-1-methyl-2-pyridin-3-yl-1H-benzimidazol-7-yl]methanamine [Wallace 2008]; 1-[6-(2-chlorophenyl)-2-ethyl-1-methyl-1H-benzimidazol-7-yl]methanamine [Wallace 2008]; 1-[6-(2-chlorophenyl)-2-methoxy-1-methyl-1H-benzimidazol-7-yl]methanamine [Wallace 2008]; 1-[6-(2-methoxyphenyl)-1-methyl-1H-benzimidazol-7-yl]methanamine [Wallace 2008]; 2-[7-(aminomethyl)-1-methyl-1H-benzimidazol-6-yl]benzamide [Wallace 2008]; 2-[7-(aminomethyl)-1-methyl-1H-benzimidazol-6-yl]phenol [Wallace 2008]; 2-[7-(aminomethyl)-6-(2-chlorophenyl)-1H-benzimidazol-1-yl]ethanol [Wallace 2008]; 7-(aminomethyl)-6-(2-chlorophenyl)-1-methyl-1,3-dihydro-2H-benzimidazol-2-one [Wallace 2008]; 7-(aminomethyl)-6-(2-chlorophenyl)-1-methyl-1H-benzimidazole-5-carbonitrile [Wallace 2008]; 7-(aminomethyl)-6-(2-chlorophenyl)-1-methyl-1H-benzimidazole-5-carboxamide [Wallace 2008]
Inhibitors (-) in Homo sapiens: [2-[7-(aminomethyl)-1-methyl-1H-benzimidazol-6-yl]phenyl]methanol [Wallace 2008]; sitagliptin (highly selective orally active dipeptidyl peptidase-4 inhibitor recently approved in the United States for the treatment of type 2 diabetes. Plasma AUC0_1 (area under the plasma concentration-time curve) increases in a dose-proportional manner over the 25-400 mg dose range) [Bergman 2007a]; sitagliptin (dipeptidyl peptidase-4 inhibitor approved in the United States for the treatment of type 2 diabetes. The absolute bioavailability of sitagliptin final market image tablets is approximately 87%. Sitagliptin is Food does not affect the pharmacokinetics of sitagliptin and therefore can be administered without regard to food generally well tolerated when administered orally or intravenously) [Bergman 2007b]; (2R)-1-[N-(3-hydroxytricyclo[3.3.1.13,7]dec-1-yl)glycyl]pyrrolidine-2-carbonitrile [McIntyre 2007]; (2S)-{((3-Hydroxyadamantan-1-yl)amino) acetyl}pyrrolidin-2-carbonitrile (vldagliptin is rapidly and well absorbed with an estimated absolute bioavailability of 85%. Two possible sites of absorption are identified, and the absorption rates are slower than the elimination rate, indicating a flip-flop phenomenon after oral dosing) [He 2007a]; sitagliptin (sitagliptin is a selective DPP-4 inhibitor that enhances intact incretin levels and improves 24-h glycemic control in patients with type 2 diabetes) [Herman 2007]; sitagliptin (in a 24-week study, sitagliptin 100 mg once daily added to ongoing pioglitazone therapy is effective and well tolerated in these patients with type 2 diabetes who had not achieved adequate glycemic control with pioglitazone alone) [Rosenstock 2006]; PHX1149 (pharmacokinetic and pharmacodynamic assessments of the dipeptidyl peptidase-4 inhibitor, double-blind, placebo-controlled, single- and multiple-dose studies in healthy subjects) [OFarrell 2007]; sitagliptin (potent and highly specific inhibitor of DPP-4) [Pratley 2007]; vildagliptin (competitive and reversible inhibitor of DPP-4. It is highly specific for DPP-4 relative to other peptidases. Vildagliptin is rapidly and almost completely absorbed following oral administration and inhibits plasma DPP-4 activity by 90% within 30-60 min. DPP-4 activity remains significantly inhibited for more than 12 h following a single dose) [Pratley 2007]; PSN-9301 [Epstein 2007, McIntosh 2008]; NVP DPP 728 [Sebokova 2007]; P32/98 [Sebokova 2007, McIntosh 2008, Pei 2008]; PSN9301 [Sebokova 2007]
Inhibitors (-) in Homo sapiens: SYR322 [Sebokova 2007]; sitagliptin (highly selective DPP-4 inhibitor for the treatment of type 2 diabetes) [Thornberry 2007]; sitagliptin (in a 24-week study, once-daily sitagliptin monotherapy improves glycemic control in the fasting and postprandial states, improves measures of beta-cell function, and is well tolerated in patients with type 2 diabetes) [Aschner 2006]; vildagliptin (in pre-diabetic subjects, a 12-week treatment with vildagliptin markedly increases postmeal levels of active glucagon-like peptide 1 and gastric inhibitory polypeptide, improves both alpha- and beta-cell function, decreases postprandial hyperhlycemia and decreases A1C levels. Vildagliptin is well tolerated and weight neutral and does not cause hypoglycemia) [Rosenstock 2008]; sitagliptin (highly effective antihyperglycaemic agent that augments insulin secretion and reduces glucagon secretion via glucose-dependent mechanism) [Idris 2007]; vildagliptin (highly effective antihyperglycaemic agent that augments insulin secretion and reduces glucagon secretion via glucose-dependent mechanism) [Idris 2007]; sitagliptin (addition of sitagliptin 50 mg b.i.d. to ongoing metformin therapy improves 24-h glycaemic control and beta-cell function, and is generally well tolerated in patients with type 2 diabetes) [Brazg 2007]; sitagliptin (the addition of sitagliptin compared with glipizide provides similar HbA1c-lowering efficacy over 52 weeks in patients with type 2 diabetes on ongoing metformin therapy. Sitagliptin is generally well tolerated, with a lower risk of hypoglycaemia relative to glipizide and with weight loss compared with weight gain with glipizide) [Nauck 2007]; sitagliptin (sitagliptin significantly improves glycaemic control and is well tolerated in patients with type 2 diabetes mellitus who have inadequate glycaemic control on exercise and diet) [Raz 2006]; sitagliptin (primary route of excretion of is via the kidneys, with a mean value of 87% of the administered dose recovered in urin. Because sitagliptin is eliminated primarily unchanged into urine, it is not expected to be a victim of metabolismbased drug interactions) [Beconi 2007]; vildagliptin (pharmacokinetic studies in patients with type 2 diabetes) [Ristic 2006]; vildagliptin (there is no significant difference in exposure to vildagliptin in patients with mild, moderate or severe hepatic impairment) [He 2007c]; (1S)-1-cyclohexyl-2-(3,3-difluoropyrrolidin-1-yl)-2-oxoethanamine [Lu 2007]
Inhibitors (-) in Homo sapiens: (1S)-1-cyclohexyl-2-(3-fluoropyrrolidin-1-yl)-2-oxoethanamine [Lu 2007]; (1S)-1-cyclohexyl-2-oxo-2-(3,3,4,4-tetrafluoropyrrolidin-1-yl)ethanamine [Lu 2007]; (2S,3S,11bS)-3-butyl-9,10-dimethoxy-1,2,3,4,6,7-hexahydro-11bH-pyrido[2,1-a]isoquinoline-2,11b-diamine [Lu 2007]; 1-(6-chloro-2-isobutyl-4-phenyl-3,4-dihydroquinolin-3-yl)methanamine [Lu 2007]; 1-[amino(cyclohexyl)acetyl]pyrrolidine-2-carbonitrile [Lu 2007]; 3-(aminomethyl)-2-isobutyl-4-phenylisoquinolin-1(2H)-one [Lu 2007]; 3-(aminomethyl)-4-(2,4-dichlorophenyl)quinolin-2-amine [Lu 2007]; 5-(aminomethyl)-6-(2,4-dichlorophenyl)-N2-(2-methoxyethyl)-N2-methylpyrimidine-2,4-diamine [Lu 2007, Pei 2008]; 6-[[2-([2-[(2S)-2-cyanopyrrolidin-1-yl]-2-oxoethyl]amino)ethyl]amino]nicotinonitrile [Lu 2007]; a three-dimensional pharmacophore model is a useful tool for designing novel DPP-IV inhibitors [Lu 2007]; N,N-diallyl-3-(bicyclo[3.2.0]hept-6-ylsulfonyl)-1H-1,2,4-triazole-1-carboxamide [Lu 2007]; P-[(3S)-3-amino-2-oxopyrrolidin-1-yl]phosphonic diamide [Lu 2007]; [(R)-amino[(3S)-3-amino-2-oxoazepan-1-yl]phosphoryl]sulfamic acid [Lu 2007]; [(R)-amino[(3S)-3-amino-2-oxopiperidin-1-yl]phosphoryl]sulfamic acid [Lu 2007]; (R)-2-[3-amino-4-(2,4,5-trifluorophenyl)butyryl]-3,4-dihydro-2H-pyrazole-3-carboxylic acid [Jun 2008]; (R)-2-[3-amino-4-(2,4,5-trifluorophenyl)butyryl]-3,4-dihydro-2H-pyrazole-3-carboxylic acid (1H-benzoimidazol-2-ylmethyl)amide [Jun 2008]; (R)-2-[3-amino-4-(2,4,5-trifluorophenyl)butyryl]-3,4-dihydro-2H-pyrazole-3-carboxylic acid (4-morpholin-4-ylphenyl)amide [Jun 2008]; (R)-2-[3-amino-4-(2,4,5-trifluorophenyl)butyryl]-3,4-dihydro-2H-pyrazole-3-carboxylic acid (4-sulfamoyl phenyl)amide [Jun 2008]; (R)-2-[3-amino-4-(2,4,5-trifluorophenyl)butyryl]-3,4-dihydro-2H-pyrazole-3-carboxylic acid 4-amino benzyl amide [Jun 2008]; (R)-2-[3-amino-4-(2,4,5-trifluorophenyl)butyryl]-3,4-dihydro-2H-pyrazole-3-carboxylic acid 4-ethoxycarbonyl phenyl ester [Jun 2008]; (R)-2-[3-amino-4-(2,4,5-trifluorophenyl)butyryl]-3,4-dihydro-2H-pyrazole-3-carboxylic acid 4-methoxycarbonyl benzyl ester [Jun 2008]; (R)-2-[3-amino-4-(2,4,5-trifluorophenyl)butyryl]-3,4-dihydro-2H-pyrazole-3-carboxylic acid 4-methoxycarbonyl methyl phenyl ester [Jun 2008]; (R)-2-[3-amino-4-(2,4,5-trifluorophenyl)butyryl]-3,4-dihydro-2H-pyrazole-3-carboxylic acid amide [Jun 2008]; (R)-2-[3-amino-4-(2,4,5-trifluorophenyl)butyryl]-3,4-dihydro-2H-pyrazole-3-carboxylic acid benzyl amide [Jun 2008]; (R)-2-[3-amino-4-(2,4,5-trifluorophenyl)butyryl]-3,4-dihydro-2H-pyrazole-3-carboxylic acid benzyl ester [Jun 2008]
Inhibitors (-) in Homo sapiens: (R)-2-[3-amino-4-(2,4,5-trifluorophenyl)butyryl]-3,4-dihydro-2H-pyrazole-3-carboxylic acid phenyl amide [Jun 2008]; (R)-2-[3-amino-4-(2,4,5-trifluorophenyl)butyryl]-3,4-dihydro-2H-pyrazole-3-carboxylic acid phenyl ester [Jun 2008]; (R)-2-[3-amino-4-(2,4,5-trifluorophenyl)butyryl]-3,4-dihydro-2H-pyrazole-3-carboxylic acid(pyridin-2-ylmethyl)amide [Jun 2008]; (R)-2-[3-amino-4-(2,4,5-trifluorophenyl)butyryl]-4-sulfamoyl benzyl amide [Jun 2008]; (R)-4-([2-[3-amino-4-(2,4,5-trifluorophenyl)butyryl]-3,4-dihydro-2H-pyrazole-3-carbonyl]amino) benzoic acid ethyl ester [Jun 2008]; (R)-4-([2-[3-amino-4-(2,4,5-trifluorophenyl)butyryl]-3,4-dihydro-2H-pyrazole-3-carbonyl]amino)benzenesulfonic acid [Jun 2008]; (R)-4-([2-[3-amino-4-(2,4,5-trifluorophenyl)butyryl]-3,4-dihydro-2H-pyrazole-3-carbonyl]amino)benzoic acid [Jun 2008]; (R)-4-[([2-[3-amino-4-(2,4,5-trifluorophenyl)butyryl]-3,4-dihydro-2H-pyrazole-3-carbonyl]amino)methyl]benzoic acid [Jun 2008]; (R)-4-[([2-[3-amino-4-(2,4,5-trifluorophenyl)butyryl]-3,4-dihydro-2H-pyrazole-3-carbonyl]amino)methyl]benzoic acid methyl ester [Jun 2008]; (R)-[2-[[2-[3-amino-4-(2,4,5-trifluorophenyl)butyryl]-3,4-dihydro-2H-pyrazole-3-carbonyl]amino]phenoxy]acetic acid [Jun 2008]; (R)-[2-[[2-[3-amino-4-(2,4,5-trifluorophenyl)butyryl]-3,4-dihydro-2H-pyrazole-3-carbonyl]amino]phenoxy]acetic acid ethyl ester [Jun 2008]; (R)-[3-[([2-[3-amino-4-(2,4,5-trifluorophenyl)butyryl]-3,4-dihydro-2H-pyrazole-3-carbonyl]amino)methyl]phenoxy]acetic acid [Jun 2008]; (R)-[3-[([2-[3-amino-4-(2,4,5-trifluorophenyl)butyryl]-3,4-dihydro-2H-pyrazole-3-carbonyl]amino)methyl]phenoxy]acetic acid ethyl ester [Jun 2008]; (R)-[3-[[2-[3-amino-4-(2,4,5-trifluorophenyl)butyryl]-3,4-dihydro-2H-pyrazole-3-carbonyl]amino]phenoxy]acetic acid [Jun 2008]; (R)-[3-[[2-[3-amino-4-(2,4,5-trifluorophenyl)butyryl]-3,4-dihydro-2H-pyrazole-3-carbonyl]amino]phenoxy]acetic acid ethyl ester [Jun 2008]; (R)-[4-[([2-[3-amino-4-(2,4,5-trifluorophenyl)butyryl]-3,4-dihydro-2H-pyrazole-3-carbonyl]amino)methyl]phenoxy]acetic acid [Jun 2008]; (R)-[4-[([2-[3-amino-4-(2,4,5-trifluorophenyl)butyryl]-3,4-dihydro-2H-pyrazole-3-carbonyl]amino)methyl]phenoxy]acetic acid ethyl ester [Jun 2008]; (R)-[4-[[2-[3-amino-4-(2,4,5-trifluorophenyl)butyryl]-3,4-dihydro-2H-pyrazole-3-carbonyl]amino]phenoxy]-(R)-isopropyl acetic acid [Jun 2008]; (R)-[4-[[2-[3-amino-4-(2,4,5-trifluorophenyl)butyryl]-3,4-dihydro-2H-pyrazole-3-carbonyl]amino]phenoxy]-(R)-isopropyl acetic acid ethyl ester [Jun 2008]

References:
[Wright 2007] Wright, S.W.; Ammirati, M.J.; Andrews, K.M.; Brodeur, A.M.; Danley, D.E.; Doran, S.D.; Lillquist, J.S.; Liu, S.; McClure, L.D.; McPherson, R.K.; Olson, T.V.; Orena, S.J.; Parker, J.C.; Rocke, B.N.; Soeller, W.C.; Soglia, C.B.; Treadway, J.L.; Vanvolkenburg, M.A.; Zhao, Z.; Cox, E.D. (3R,4S)-4-(2,4,5-Trifluorophenyl)-pyrrolidin-3-ylamine inhibitors of dipeptidyl peptidase IV: synthesis, in vitro, in vivo, and X-ray crystallographic characterization (2007), Bioorg. Med. Chem. Lett., 17, 5638-5642.
[Kowalchick 2007] Kowalchick, J.E.; Leiting, B.; Pryor, K.D.; Marsilio, F.; Wu, J.K.; He, H.; Lyons, K.A.; Eiermann, G.J.; Petrov, A.; Scapin, G.; Patel, R.A.; Thornberry, N.A.; Weber, A.E.; Kim, D. Design, synthesis, and biological evaluation of triazolopiperazine-based beta-amino amides as potent, orally active dipeptidyl peptidase IV (DPP-4) inhibitors (2007), Bioorg. Med. Chem. Lett., 17, 5934-5939.
[Simpkins 2007] Simpkins, L.M.; Bolton, S.; Pi, Z.; Sutton, J.C.; Kwon, C.; Zhao, G.; Magnin, D.R.; Augeri, D.J.; Gungor, T.; Rotella, D.P.; Sun, Z.; Liu, Y.; Slusarchyk, W.S.; Marcinkeviciene, J.; Robertson, J.G.; Wang, A.; Robl, J.A.; Atwal, K.S.; Zahler, R.L.; Parker, R.A.; Kirby, M.S.; Hamann, L.G. Potent non-nitrile dipeptidic dipeptidyl peptidase IV inhibitors (2007), Bioorg. Med. Chem. Lett., 17, 6476-6480.
[Corbett 2007] Corbett, J.W.; Dirico, K.; Song, W.; Boscoe, B.P.; Doran, S.D.; Boyer, D.; Qiu, X.; Ammirati, M.; Vanvolkenburg, M.A.; McPherson, R.K.; Parker, J.C.; Cox, E.D. Design and synthesis of potent amido- and benzyl-substituted cis-3-amino-4-(2-cyanopyrrolidide)pyrrolidinyl DPP-IV inhibitors (2007), Bioorg. Med. Chem. Lett., 17, 6707-6713.
[Wallace 2008] Wallace, M.B.; Feng, J.; Zhang, Z.; Skene, R.J.; Shi, L.; Caster, C.L.; Kassel, D.B.; Xu, R.; Gwaltney, S.L. Structure-based design and synthesis of benzimidazole derivatives as dipeptidyl peptidase IV inhibitors (2008), Bioorg. Med. Chem. Lett., 18, 2362-2367.
[Bergman 2007a] Bergman, A.; Mistry, G.C.; Luo, W.L.; Liu, Q.; Stone, J.; Wang, A.; Zeng, W.; Chen, L.; Dilzer, S.; Lasseter, K.; Herman, G.A.; Wagner, J.A.; Krishna, R. Dose-proportionality of a final market image sitagliptin formulation, an oral dipeptidyl peptidase-4 inhibitor, in healthy volunteers (2007), Biopharm. Drug Dispos., 28, 307-313.
[Bergman 2007b] Bergman, A.; Ebel, D.; Liu, F.; Stone, J.; Wang, A.; Zeng, W.; Chen, L.; Dilzer, S.; Lasseter, K.; Herman, G.; Wagner, J.; Krishna, R. Absolute bioavailability of sitagliptin, an oral dipeptidyl peptidase-4 inhibitor, in healthy volunteers (2007), Biopharm. Drug Dispos., 28, 315-322.
[McIntyre 2007] McIntyre, H.F.; Grant, P. Dipeptidyl peptidase-IV inhibitors: fixing type 2 diabetes? (2007), Br. J. Hosp. Med. (Lond. ), 68, 599-602.
[He 2007a] He, Y.L.; Sadler, B.M.; Sabo, R.; Balez, S.; Wang, Y.; Campestrini, J.; Laurent, A.; Ligueros-Saylan, M.; Howard, D. The absolute oral bioavailability and population-based pharmacokinetic modelling of a novel dipeptidylpeptidase-IV inhibitor, vildagliptin, in healthy volunteers (2007), Clin. Pharmacokinet., 46, 787-802.
[Herman 2007] Herman, G.A.; Stein, P.P.; Thornberry, N.A.; Wagner, J.A. Dipeptidyl peptidase-4 inhibitors for the treatment of type 2 diabetes: focus on sitagliptin (2007), Clin. Pharmacol. Ther., 81, 761-767.
[Rosenstock 2006] Rosenstock, J.; Brazg, R.; Andryuk, P.J.; Lu, K.; Stein, P.; Stein, P. Efficacy and safety of the dipeptidyl peptidase-4 inhibitor sitagliptin added to ongoing pioglitazone therapy in patients with type 2 diabetes: a 24-week, multicenter, randomized, double-blind, placebo-controlled, parallel-group study (2006), Clin. Ther., 28, 1556-1568.
[OFarrell 2007] OFarrell, A.M.; van Vliet, A.; Abou Farha, K.; Cherrington, J.M.; Campbell, D.A.; Li, X.; Hanway, D.; Li, J.; Guler, H.P. Pharmacokinetic and pharmacodynamic assessments of the dipeptidyl peptidase-4 inhibitor PHX1149: double-blind, placebo-controlled, single- and multiple-dose studies in healthy subjects (2007), Clin. Ther., 29, 1692-1705.
[Pratley 2007] Pratley, R.E.; Salsali, A. Inhibition of DPP-4: a new therapeutic approach for the treatment of type 2 diabetes (2007), Curr. Med. Res. Opin., 23, 919-931.
[Mest 2006] Mest, H.J. Dipeptidyl peptidase-IV inhibitors can restore glucose homeostasis in type 2 diabetics via incretin enhancement (2006), Curr. Opin. Investig. Drugs, 7, 338-343.
[Epstein 2007] Epstein, B.J. Drug evaluation: PSN-9301, a short-acting inhibitor of dipeptidyl peptidase IV (2007), Curr. Opin. Investig. Drugs, 8, 331-337.
[Sebokova 2007] Sebokova, E.; Christ, A.D.; Boehringer, M.; Mizrahi, J. Dipeptidyl peptidase IV inhibitors: the next generation of new promising therapies for the management of type 2 diabetes (2007), Curr. Top. Med. Chem., 7, 547-555.
[Thornberry 2007] Thornberry, N.A.; Weber, A.E. Discovery of JANUVIATM (Sitagliptin), a selective dipeptidyl peptidase IV inhibitor for the treatment of type 2 diabetes (2007), Curr. Top. Med. Chem., 7, 557-568.
[Peters 2007] Peters, J.U. 11 Years of cyanopyrrolidines as DPP-IV inhibitors (2007), Curr. Top. Med. Chem., 7, 579-595.
[Aschner 2006] Aschner, P.; Kipnes, M.S.; Lunceford, J.K.; Sanchez, M.; Mickel, C.; Williams-Herman, D.E.; Williams-Herman, D.E. Effect of the dipeptidyl peptidase-4 inhibitor sitagliptin as monotherapy on glycemic control in patients with type 2 diabetes (2006), Diabetes Care, 29, 2632-2637.
[Rosenstock 2008] Rosenstock, J.; Foley, J.E.; Rendell, M.; Landin-Olsson, M.; Holst, J.J.; Deacon, C.F.; Rochotte, E.; Baron, M.A. Effects of the dipeptidyl peptidase-IV inhibitor vildagliptin on incretin hormones, islet function, and postprandial glycemia in subjects with impaired glucose tolerance (2008), Diabetes Care, 31, 30-35.
[Idris 2007] Idris, I.; Donnelly, R. Dipeptidyl peptidase-IV inhibitors: a major new class of oral antidiabetic drug (2007), Diabetes Obes. Metab., 9, 153-165.
[Brazg 2007] Brazg, R.; Xu, L.; Dalla Man, C.; Cobelli, C.; Thomas, K.; Stein, P.P. Effect of adding sitagliptin, a dipeptidyl peptidase-4 inhibitor, to metformin on 24-h glycaemic control and beta-cell function in patients with type 2 diabetes (2007), Diabetes Obes. Metab., 9, 186-193.
[Nauck 2007] Nauck, M.A.; Meininger, G.; Sheng, D.; Terranella, L.; Stein, P.P.; Stein, P.P. Efficacy and safety of the dipeptidyl peptidase-4 inhibitor, sitagliptin, compared with the sulfonylurea, glipizide, in patients with type 2 diabetes inadequately controlled on metformin alone: a randomized, double-blind, non-inferiority trial (2007), Diabetes Obes. Metab., 9, 194-205.
[Raz 2006] Raz, I.; Hanefeld, M.; Xu, L.; Caria, C.; Williams-Herman, D.; Khatami, H.; Khatami, H. Efficacy and safety of the dipeptidyl peptidase-4 inhibitor sitagliptin as monotherapy in patients with type 2 diabetes mellitus (2006), Diabetologia, 49, 2564-2571.
[Beconi 2007] Beconi, M.G.; Reed, J.R.; Teffera, Y.; Xia, Y.Q.; Kochansky, C.J.; Liu, D.Q.; Xu, S.; Elmore, C.S.; Ciccotto, S.; Hora, D.F.; Stearns, R.A.; Vincent, S.H. Disposition of the dipeptidyl peptidase 4 inhibitor sitagliptin in rats and dogs (2007), Drug Metab. Dispos., 35, 525-532.
[Ristic 2006] Ristic, S.; Bates, P.C. Vildagliptin: a novel DPP-4 inhibitor with pancreatic islet enhancement activity for treatment of patients with type 2 diabetes (2006), Drugs Today, 42, 519-531.
[He 2007c] He, Y.L.; Sabo, R.; Campestrini, J.; Wang, Y.; Ligueros-Saylan, M.; Lasseter, K.C.; Dilzer, S.C.; Howard, D.; Dole, W.P. The influence of hepatic impairment on the pharmacokinetics of the dipeptidyl peptidase IV (DPP-4) inhibitor vildagliptin (2007), Eur. J. Clin. Pharmacol., 63, 677-686.
[Lu 2007] Lu, I.L.; Tsai, K.C.; Chiang, Y.K.; Jiaang, W.T.; Wu, S.H.; Mahindroo, N.; Chien, C.H.; Lee, S.J.; Chen, X.; Chao, Y.S.; Wu, S.Y. A three-dimensional pharmacophore model for dipeptidyl peptidase IV inhibitors (2007), Eur. J. Med. Chem., 43, 1603-1611.
[Jun 2008] Jun, M.A.; Park, W.S.; Kang, S.K.; Kim, K.Y.; Kim, K.R.; Rhee, S.D.; Bae, M.A.; Kang, N.S.; Sohn, S.K.; Kim, S.G.; Lee, J.O.; Lee, D.H.; Cheon, H.G.; Kim, S.S.; Ahn, J.H. Synthesis and biological evaluation of pyrazoline analogues with beta-amino acyl group as dipeptidyl peptidase IV inhibitors (2008), Eur. J. Med. Chem., 43, 1889-1902.
[McIntosh 2008] McIntosh, C.H. Dipeptidyl peptidase IV inhibitors and diabetes therapy (2008), Front. Biosci., 13, 1753-1773.
[Barnett 2006] Barnett, A. DPP-4 inhibitors and their potential role in the management of type 2 diabetes (2006), Int. J. Clin. Pract., 60, 1454-1470.
[Hinnen 2006] Hinnen, D.; Nielsen, L.L.; Waninger, A.; Kushner, P. Incretin mimetics and DPP-IV inhibitors: new paradigms for the treatment of type 2 diabetes (2006), J. Am. Board. Fam. Med., 19, 612-620.
[Matsuyama-Yokono 2008] Matsuyama-Yokono, A.; Tahara, A.; Nakano, R.; Someya, Y.; Nagase, I.; Hayakawa, M.; Shibasaki, M. ASP8497 is a novel selective and competitive dipeptidyl peptidase-IV inhibitor with antihyperglycemic activity (2008), Biochem. Pharmacol., 76, 98-107.
[Pei 2008] Pei, Z. From the bench to the bedside: dipeptidyl peptidase IV inhibitors, a new class of oral antihyperglycemic agents (2008), Curr. Opin. Drug Discov. Devel., 11, 512-532.
[Thomas 2008] Thomas, L.; Eckhardt, M.; Langkopf, E.; Tadayyon, M.; Himmelsbach, F.; Mark, M. (R)-8-(3-amino-piperidin-1-yl)-7-but-2-ynyl-3-methyl-1-(4-methyl-quinazolin-2-ylmethyl)-3,7-dihydro-purine-2,6-dione (BI 1356), a novel xanthine-based dipeptidyl peptidase 4 inhibitor, has a superior potency and longer duration of action compared with oth (2008), J. Pharmacol. Exp. Ther., 325, 175-182.
[Ahren 2008b] Ahren, B. Novel combination treatment of type 2 diabetes DPP-4 inhibition + metformin (2008), Vasc. Health Risk Manag., 4, 383-394.
[Nordhoff 2009b] Nordhoff, S.; Lopez-Canet, M.; Hoffmann-Enger, B.; Bulat, S.; Cerezo-Galvez, S.; Hill, O.; Rosenbaum, C.; Rummey, C.; Thiemann, M.; Matassa, V.G.; Edwards, P.J.; Feurer, A. From lead to preclinical candidate: optimization of beta-homophenylalanine based inhibitors of dipeptidyl peptidase IV (2009), Bioorg. Med. Chem. Lett., 19, 4818-4823.
[Boehringer 2010] Boehringer, M.; Fischer, H.; Hennig, M.; Hunziker, D.; Huwyler, J.; Kuhn, B.; Loeffler, B.M.; Luebbers, T.; Mattei, P.; Narquizian, R.; Sebokova, E.; Sprecher, U.; Wessel, H.P. Aryl- and heteroaryl-substituted aminobenzo[a]quinolizines as dipeptidyl peptidase IV inhibitors (2010), Bioorg. Med. Chem. Lett., 20, 1106-1108.